Organism: Homo sapiens
Category: Metabolite Pathway / Disease

Description:
Hyperornithinemia-hyperammonemia-homocitrullinuria (HHH) syndrome is an autosomal recessive disorder of the urea cycle caused by a defective SLC25A15 gene. SLC25A15 codes for the mitochondrial ornithine carrier (ORC1) which transports ornithine between the cytoplasm and the mitochondrial matrix. This disease is characterized by a large accumulation of homocitrulline in the urine. Symptoms of the disease include mental retardation, spastic paraparesis, and myoclonic seizures associated with hyperornithinemia, hyperammonemia, and homocitrullinemia. Ornithine supplementation and restricted protein intake appear to be useful in the treatment of HHH syndrome.

Proteins:
Delta-1-pyrroline-5-carboxylate dehydrogenase, mitochondrial (ALDH4A1, P30038); Ornithine aminotransferase, mitochondrial (OAT, P04181); Carbamoyl-phosphate synthase [ammonia], mitochondrial (CPS1, P31327); Probable arginine--tRNA ligase, mitochondrial (RARS2, Q5T160); Proline dehydrogenase 1, mitochondrial (PRODH, O43272); Bifunctional glutamate/proline--tRNA ligase (EPRS1, P07814); Prolyl 4-hydroxylase subunit alpha-3 (P4HA3, Q7Z4N8); Aspartate aminotransferase, cytoplasmic (GOT1, P17174); Pyrroline-5-carboxylate reductase 2 (PYCR2, Q96C36); Arginase-1 (ARG1, P05089); Argininosuccinate lyase (ASL, P04424); Glycine amidinotransferase, mitochondrial (GATM, P50440); Creatine kinase B-type (CKB, P12277); D-amino-acid oxidase (DAO, P14920); Argininosuccinate synthase (ASS1, P00966); Mitochondrial ornithine transporter 1 (SLC25A15, Q9Y619); Nitric oxide synthase, brain (NOS1, P29475); Ornithine carbamoyltransferase, mitochondrial (OTC, P00480); Guanidinoacetate N-methyltransferase (GAMT, Q14353); Glutamate dehydrogenase 1, mitochondrial (GLUD1, P00367)

Metabolites:
1-Pyrroline-2-carboxylic acid; 1-Pyrroline-4-hydroxy-2-carboxylate; 1-Pyrroline-5-carboxylic acid; 4-Hydroxy-2-oxoglutaric acid; 4-Hydroxy-L-glutamic acid; 4-Hydroxyproline; Adenosine diphosphate; Adenosine monophosphate; Adenosine triphosphate; Ammonia; Argininosuccinic acid; Carbamoyl phosphate; Carbon dioxide; Citrulline; Creatine; D-Proline; Fumaric acid; Glycine; Guanidoacetic acid; Hydrogen Ion; Hydrogen peroxide; L-4-Hydroxyglutamate semialdehyde; L-Arginine; L-Aspartic acid; L-Glutamic acid; L-Glutamic γ-semialdehyde; L-Proline; N(omega)-Hydroxyarginine; NAD; NADH; NADP; NADPH; Nitric oxide; Ornithine; Oxalacetic acid; Oxoglutaric acid; Oxygen; Phosphate; Phosphocreatine; Phosphoric acid; Pyrophosphate; Pyrroline hydroxycarboxylic acid; S-Adenosylhomocysteine; S-Adenosylmethionine; Succinic acid; Urea; Water

Reactions and transport:
1. Carbon dioxide + 2 Adenosine triphosphate + Ammonia + Water => Carbamoyl phosphate + Phosphoric acid + 2 Adenosine diphosphate; catalyst: Carbamoyl-phosphate synthase [ammonia], mitochondrial (CPS1); EC 6.3.4.16; in Mitochondrion
2. Carbamoyl phosphate + Ornithine => Citrulline + Phosphate; catalyst: Ornithine carbamoyltransferase, mitochondrial (OTC); EC 2.1.3.3; in Mitochondrial Matrix
3. Transport: 0 Citrulline [Mitochondrial Matrix] + Ornithine [Cytoplasm] => 0 Citrulline [Cytoplasm] + Ornithine [Mitochondrial Matrix]; transporter: Mitochondrial ornithine transporter 1 (SLC25A15)
4. L-Aspartic acid + Citrulline + Adenosine triphosphate => Adenosine monophosphate + Argininosuccinic acid + Pyrophosphate; catalyst: Argininosuccinate synthase (ASS1); EC 6.3.4.5; in Cytoplasm
5. 2 Argininosuccinic acid => Fumaric acid + L-Arginine; catalyst: Argininosuccinate lyase (ASL); EC 4.3.2.1; in Cytoplasm
6. L-Arginine + Water => Ornithine + Urea; catalyst: Arginase-1 (ARG1); EC 3.5.3.1; in Cytoplasm
7. 4 Oxygen + 2 L-Arginine + 3 NADPH => 2 Nitric oxide + 3 NADP + 2 N(omega)-Hydroxyarginine + 4 Water; catalyst: Nitric-oxide synthase, brain (NOS1); EC 1.14.13.39; in Cell Membrane
8. Glycine + L-Arginine <=> Guanidoacetic acid + Ornithine; catalyst: Glycine amidinotransferase, mitochondrial (GATM); EC 2.1.4.1; in Mitochondrial Matrix
9. Guanidoacetic acid + S-Adenosylmethionine => Creatine + S-Adenosylhomocysteine; catalyst: Guanidinoacetate N-methyltransferase (GAMT); EC 2.1.1.2; in Cytoplasm
10. Creatine + Adenosine triphosphate => Phosphocreatine + Adenosine diphosphate; catalyst: Creatine kinase B-type (CKB); EC 2.7.3.2; in Cytoplasm
11. L-Arginine + tRNA(Arg) + Adenosine triphosphate => Adenosine monophosphate + Pyrophosphate + L-Arginyl-tRNA(Arg); catalyst: Probable arginine--tRNA ligase, mitochondrial (RARS2); EC 6.1.1.19; in Mitochondrial Matrix
12. Oxoglutaric acid + Ornithine <=> L-Glutamic γ-semialdehyde + L-Glutamic acid; catalyst: Ornithine aminotransferase, mitochondrial (OAT); EC 2.6.1.13; in Mitochondrial Matrix
13. Water + L-Glutamic acid + NAD => Ammonia + Oxoglutaric acid + NADH; catalyst: Glutamate dehydrogenase 1, mitochondrial (GLUD1); EC 1.4.1.3; in Mitochondrial Matrix
14. L-Glutamic γ-semialdehyde + Water + NAD => L-Glutamic acid + NADH + Hydrogen Ion; catalyst: Delta-1-pyrroline-5-carboxylate dehydrogenase, mitochondrial (ALDH4A1); EC 1.2.1.88; in Mitochondrial Matrix
15. L-Glutamic γ-semialdehyde <=> 1-Pyrroline-5-carboxylic acid; spontaneous; in Mitochondrial Matrix
16. 2 Water + 1-Pyrroline-5-carboxylic acid + NAD <=> L-Glutamic acid + NADH; catalyst: Delta-1-pyrroline-5-carboxylate dehydrogenase, mitochondrial (ALDH4A1); EC 1.2.1.88; in Mitochondrial Matrix
17. 1-Pyrroline-5-carboxylic acid <=> L-Proline; catalyst: Proline dehydrogenase 1, mitochondrial (PRODH); EC 1.5.5.2; in Mitochondrial Matrix
18. L-Proline => D-Proline; in Cytosol
19. D-Proline + Water + Oxygen => 1-Pyrroline-2-carboxylic acid + Hydrogen peroxide + Ammonia; catalyst: D-amino-acid oxidase (DAO); EC 1.4.3.3; in Lysosome
20. Adenosine triphosphate + tRNA(Pro) + L-Proline => Adenosine monophosphate + L-Prolyl-tRNA(Pro) + Pyrophosphate; catalyst: Bifunctional glutamate/proline--tRNA ligase (EPRS1); EC 6.1.1.17; in Cytoplasm
21. L-Proline + NAD => 1-Pyrroline-5-carboxylic acid + NADH; catalyst: Pyrroline-5-carboxylate reductase 2 (PYCR2); EC 1.5.1.2; in Cytoplasm
22. Oxygen + Oxoglutaric acid + L-Proline => 4-Hydroxyproline + Carbon dioxide + Succinic acid; catalyst: Prolyl 4-hydroxylase (P4HA3); EC 1.14.11.2; in Cytoplasm
23. Water + 4-Hydroxyproline + Oxygen => 1-Pyrroline-4-hydroxy-2-carboxylate + Hydrogen peroxide + Ammonia; catalyst: D-amino-acid oxidase (DAO); EC 1.4.3.3; in Lysosome
24. 4-Hydroxyproline <=> Pyrroline hydroxycarboxylic acid; catalyst: Proline dehydrogenase 1, mitochondrial (PRODH); EC 1.5.5.2; in Mitochondrial Matrix
25. NAD + Water + Pyrroline hydroxycarboxylic acid => 4-Hydroxy-L-glutamic acid + NADPH; catalyst: Delta-1-pyrroline-5-carboxylate dehydrogenase, mitochondrial (ALDH4A1); EC 1.2.1.88; in Mitochondrion
26. Oxalacetic acid + 4-Hydroxy-L-glutamic acid => L-Aspartic acid + 4-Hydroxy-2-oxoglutaric acid; catalyst: Aspartate aminotransferase, cytoplasmic (GOT1); in Cytosol
27. 4-Hydroxy-L-glutamic acid <=> L-4-Hydroxyglutamate semialdehyde; catalyst: Proline dehydrogenase 1, mitochondrial (PRODH); EC 1.5.5.2; in Mitochondrion
28. NAD + 4-Hydroxy-L-glutamic acid + Water => NADPH + L-4-Hydroxyglutamate semialdehyde; catalyst: Delta-1-pyrroline-5-carboxylate dehydrogenase, mitochondrial (ALDH4A1); EC 1.2.1.88; in Mitochondrion
29. Pyrroline hydroxycarboxylic acid <=> L-4-Hydroxyglutamate semialdehyde; spontaneous; in Mitochondrion
30. 4-Hydroxyproline + NAD => NADH + Pyrroline hydroxycarboxylic acid; catalyst: Pyrroline-5-carboxylate reductase 2 (PYCR2); EC 1.5.1.2; in Cytoplasm

Linked pathways:
D-Arginine and D-Ornithine Metabolism (SMP0000036) via Ornithine, L-Arginine; Alanine Metabolism (SMP0000055) via L-Aspartic acid; Citric Acid Cycle (SMP0000057) via Fumaric acid

References:
PMID 10369256, PMID 22649802, PMID 19030957, PMID 9806879, PMID 6194510, PMID 6321498, PMID 11941481, PMID 3391281, PMID 3463959, PMID 2644168, PMID 9711878, PMID 12955727, PMID 11474210, PMID 3426581, PMID 3377777, PMID 3399399, PMID 3456579, PMID 3816496, PMID 2507357, PMID 8621661

Pathway: Hyperornithinemia-Hyperammonemia-Homocitrullinuria (HHH-syndrome) (SMP0000506, PW000482)